Regulator: PRC1
Type: protein
Organism: Homo sapiens
Identifier: O43663
Protein name: Protein regulator of cytokinesis 1

Targets:
- PRC1 up-regulates Spindle_assembly (phenotype) (indirect). PMID 15297875
- PRC1 up-regulates the activity of CENPE by binding. PMID 15297875
- PRC1 up-regulates the activity of KIF14 by binding. PMID 16431929
- PRC1 up-regulates the activity of KIF23 by binding. PMID 15297875